ZMAT4: innate immunity interactions
Curated in InnateDB. Organism: Homo sapiens.

- APP interacts with ZMAT4 (physical association). protein array, PMID 21832049